Phosphatidic acid as a central component in the Kennedy Pathway of lipid synthesis
Regulation of Signaling and Metabolism by Lipin-mediated Phosphatidic Acid Phosphohydrolase Activity. Andrew J. Lutkewitte, et al. Biomolecules. 2020 Oct;10(10):1386. PMC7600782, Figure 1

Phosphatidic acid as a central component in the Kennedy Pathway of lipid synthesis. Phosphatidic acid (PA) can be synthesized from and converted to numerus glycerophospholipids involved in membrane formation, cell signaling, lipid storage, and many others. Enzyme abbreviations in blue: glycerol-3-phosphate acyltransferase (GPAT), 1-acylglycerol-3-phosphate O-acyltransferase (AGPAT), phospholipase A (PLA), phospholipase D (PLD), cytidine diphosphate diacylglycerol Synthase (CDS), diacylglycerol kinase (DGK), phosphatidic acid phosphatase (PAP), diacylglycerol O-acyltransferase (DGAT). Glycerophospholipids and derivatives abbreviations in red: glycerol-3-phosphate (G3P), lysophosphatidic acid (LPA), phosphatidic acid (PA), phosphatidylcholine (PC), cytidine diphosphate diacylglycerol (CDP-DAG), phosphatidylinositol (PI), phosphatidylglycerol (PG), cardiolipin (CL), diacylglycerol (DAG), triacylglycerol (TAG), phosphatidylcholine (PC), phosphatidylethanolamine (PE), phosphatidylserine (PS).
